EC 5.1.2.2: mandelate racemase

Class: Isomerases (EC 5.-.-.-) > Racemases and epimerases (EC 5.1.-.-) > Acting on hydroxy acids and derivatives (EC 5.1.2.-)
Reaction catalysed:
- (S)-mandelate = (R)-mandelate
Rhea reactions: (S)-mandelate = (R)-mandelate (RHEA:13945)
Cofactors recorded on its proteins: Mg(2+) (1)
Pathways recorded on its proteins:
- Aromatic compound metabolism; (R)-mandelate degradation; benzoate from (R)-mandelate (1)

Swiss-Prot proteins (1 in 1 organisms):
- Pseudomonas putida (Arthrobacter siderocapsulatus): mdlA (P11444)
